Type: protein
Organism: Homo sapiens

Curated causal relations that act on it:
- DVL1 (Segment polarity protein dishevelled homolog DVL-1) up-regulates [this protein] (indirect).
  Evidence (PMID 23151663; Homo sapiens): In pcp , dvl binds to proteins such as pkc, atypical pkc (apkc), dvl?associated Activator of morphogenesis 1 (daam1), dvl-associating protein with a high frequency of leu residues (daple) and partitioning defective 6 (par6), which are important for the regulation of small gtpases such as rho and rac and, consequently, the cytoskeleton and cell polarity58.
- GRB7 (Growth factor receptor-bound protein 7) up-regulates [this protein] by binding.
  Evidence (PMID 10664463; Homo sapiens, breast cancer cell): We would like to propose that when cells are driven to divide by growth factor stimulation, grb7 relocalizes at the membrane, in the same subcellular compartment as [this protein], where they could interact in vivo.

Regulated entity: RND1
Identifier: Q92730
Protein name: Rho-related GTP-binding protein Rho6